Category: Intestine
Organism: Homo sapiens
Source: UniProt tissue, tissue

Members (148):
- ABCC2, ACTG2, AGPAT1, AGTR2, ANLN, ANPEP, APOA2, APOA4, APOC1, APOC2, APOD, ASAH2, ATP5F1C, B4GALT2, B4GALT3, BCAS1, BHLHE40, BPHL, CA12, CARD10, CBR3, CEP20, CEP43, CEP55, CES2, CFAP69, CLEC17A, CLMP, CMBL, CNOT9, CNTNAP1, COL17A1, CPA4, CREB3L2, CTNND1, CXCL17, CYP26A1, DDIT4, DEGS2, DHRS3, DNAJB6, DYSF, EDF1, EEF1G, EPB41L3, EPHA2, ERBIN, FAM110B, FAM110C, GALNT3
- GALNT6, GCKR, GDNF, GGT1, GIMAP8, GPR39, GPR84, GUCA2B, GULP1, HASPIN, HMGCL, HTR2B, HTR3C, HTR3E, IL17RC, IPO13, ITGB1BP1, JAKMIP1, KERA, KIF16B, KMT2B, LDLRAP1, LIMA1, LINC-PINT, LIPH, LPIN3, LRRC26, MCF2, MELK, MEX3C, MLX, MMP15, MUC17, MYRIP, NBEA, NHSL1, NLRP2, NME6, NOD2, NR1H4, NRROS, OVOL1, P2RY14, PARP10, PI16, PLSCR1, PPARGC1A, PPIAL4A, PPP1R14D, PPRC1
- PTGER4, PTGR1, PUM1, PUM2, PXDN, RAB13, RAI14, REG3A, RPAIN, SAPCD2, SCRIB, SEMA7A, SERPINB12, SKIC3, SLAMF9, SLC13A2, SLC15A2, SLC1A5, SLC22A13, SLC22A3, SLC24A3, SLC24A4, SLC27A2, SLC28A2, SLC37A2, SLC37A3, SLC39A6, SLC40A1, SLC43A2, SLC50A1, SLC5A1, SLC6A18, SLC9A1, SPRR2A, SUCLG2, SULT1E1, TM4SF5, TM6SF2, TMEM183BP, TNFRSF25, TP53, TRIM32, TRPM4, TSGA10, USH2A, ZC4H2, ZNF22, ZSCAN31